phenylalanine aminomutase (L-beta-phenylalanine forming)
KEGG ortholog K20709
Symbol: PAM
EC: 5.4.3.10

## Reactions catalysed
  L-Phenylalanine <=> L-beta-Phenylalanine (R10286)

## Pathways
  Diterpenoid biosynthesis (map00904)
  Biosynthesis of secondary metabolites (map01110)

## Functional classification
  Enzymes > 5. Isomerases > 5.4  Intramolecular transferases > 5.4.3  Transferring amino groups > 5.4.3.10  phenylalanine aminomutase (L-beta-phenylalanine-forming)

## References
  Jennewein S et al. Random sequencing of an induced Taxus cell cDNA library for identification of clones involved in Taxol biosynthesis. Proc Natl Acad Sci U S A 101:9149-54 (2004) doi:10.1073/pnas.0403009101
